IMP biosynthesis via de novo pathway in Vibrio campbellii (strain ATCC BAA-1116)

Class: Purine metabolism

Sub-pathway: 5-amino-1-(5-phospho-D-ribosyl)imidazole-4-carboxamide from 5-amino-1-(5-phospho-D-ribosyl)imidazole-4-carboxylate
Step 1 of 2: Phosphoribosylaminoimidazole-succinocarboxamide synthase, gene purC (VIBHAR_02039), UniProt A7MVN0, EC 6.3.2.6
  5-amino-1-(5-phospho-D-ribosyl)imidazole-4-carboxylate + L-aspartate + ATP = (2S)-2-[5-amino-1-(5-phospho-beta-D-ribosyl)imidazole-4-carboxamido]succinate + ADP + phosphate + 2 H(+) [RHEA:22628]
  Evidence for the pathway: by sequence model

Sub-pathway: 5-formamido-1-(5-phospho-D-ribosyl)imidazole-4-carboxamide from 5-amino-1-(5-phospho-D-ribosyl)imidazole-4-carboxamide (10-formyl THF route)
Step 1 of 1: Bifunctional purine biosynthesis protein PurH, gene purH (VIBHAR_00210), UniProt A7MXG0, EC 2.1.2.3, 3.5.4.10
  (6R)-10-formyltetrahydrofolate + 5-amino-1-(5-phospho-beta-D-ribosyl)imidazole-4-carboxamide = 5-formamido-1-(5-phospho-D-ribosyl)imidazole-4-carboxamide + (6S)-5,6,7,8-tetrahydrofolate [RHEA:22192]
  IMP + H2O = 5-formamido-1-(5-phospho-D-ribosyl)imidazole-4-carboxamide [RHEA:18445]
  Evidence for the pathway: by sequence model

Sub-pathway: IMP from 5-formamido-1-(5-phospho-D-ribosyl)imidazole-4-carboxamide
Step 1 of 1: Bifunctional purine biosynthesis protein PurH, gene purH (VIBHAR_00210), UniProt A7MXG0, EC 2.1.2.3, 3.5.4.10
  (6R)-10-formyltetrahydrofolate + 5-amino-1-(5-phospho-beta-D-ribosyl)imidazole-4-carboxamide = 5-formamido-1-(5-phospho-D-ribosyl)imidazole-4-carboxamide + (6S)-5,6,7,8-tetrahydrofolate [RHEA:22192]
  IMP + H2O = 5-formamido-1-(5-phospho-D-ribosyl)imidazole-4-carboxamide [RHEA:18445]
  Evidence for the pathway: by sequence model

Sub-pathway: N(2)-formyl-N(1)-(5-phospho-D-ribosyl)glycinamide from N(1)-(5-phospho-D-ribosyl)glycinamide (formate route)
Step 1 of 1: Formate-dependent phosphoribosylglycinamide formyltransferase, gene purT (VIBHAR_02115), UniProt A7MVH5, EC 6.3.1.21
  N(1)-(5-phospho-beta-D-ribosyl)glycinamide + formate + ATP => N(2)-formyl-N(1)-(5-phospho-beta-D-ribosyl)glycinamide + ADP + phosphate + H(+) [RHEA:24829]
  Evidence for the pathway: by sequence model

Sub-pathway: 5-amino-1-(5-phospho-D-ribosyl)imidazole from N(2)-formyl-N(1)-(5-phospho-D-ribosyl)glycinamide
Step 2 of 2: Phosphoribosylformylglycinamidine cyclo-ligase, gene purM (VIBHAR_03200), UniProt A7MY25, EC 6.3.3.1
  2-formamido-N(1)-(5-O-phospho-beta-D-ribosyl)acetamidine + ATP = 5-amino-1-(5-phospho-beta-D-ribosyl)imidazole + ADP + phosphate + H(+) [RHEA:23032]
  Location: Cytoplasm
  Evidence for the pathway: by sequence model
